# Abivertinib
KEGG drug group DG02997

Members:
- D11308  Abivertinib (USAN)
- D11362  Abivertinib maleate (USAN)
